chromous chloride
Mus musculus, Comparative Toxicogenomics Database, MeSH C017133

Chromous chloride results in increased secretion of protein:
- Il1b, Tnf (PMID 19844976)

Chromous chloride results in decreased activity of protein:
- Cat (PMID 30389395)

Interactions in context:
- chromous chloride affects the reaction [molybdenum trioxide results in decreased activity of CAT protein] (PMID 30389395)
- chromous chloride affects the reaction [nickel chloride results in decreased activity of CAT protein] (PMID 30389395)
- chromous chloride inhibits the reaction [ferric chloride results in decreased activity of CAT protein] (PMID 30389395)
- ferric chloride inhibits the reaction [chromous chloride results in decreased activity of CAT protein] (PMID 30389395)
- molybdenum trioxide affects the reaction [chromous chloride results in decreased activity of CAT protein] (PMID 30389395)
- nickel chloride affects the reaction [chromous chloride results in decreased activity of CAT protein] (PMID 30389395)
- HTR1A protein results in increased susceptibility to chromous chloride (PMID 19211994)
- chromous chloride inhibits the reaction [[IFNG protein co-treated with Lipopolysaccharides] promotes the reaction [NOS2 protein results in increased chemical synthesis of Nitric Oxide]] (PMID 8975779)
- NFE2L2 protein promotes the reaction [sulforaphane results in decreased susceptibility to chromous chloride] (PMID 20932822)

Effects on cell and tissue processes:
- chromous chloride affects the reaction [molybdenum trioxide results in decreased glutathione peroxidase activity], in 3T3 Cells (PMID 30389395)
- chromous chloride affects the reaction [nickel chloride results in decreased glutathione peroxidase activity], in 3T3 Cells (PMID 30389395)
- chromous chloride inhibits the reaction [ferric chloride results in decreased glutathione peroxidase activity], in 3T3 Cells (PMID 30389395)
- chromous chloride results in decreased glutathione peroxidase activity, in 3T3 Cells (PMID 30389395)
- ferric chloride inhibits the reaction [chromous chloride results in decreased glutathione peroxidase activity], in 3T3 Cells (PMID 30389395)
- molybdenum trioxide affects the reaction [chromous chloride results in decreased glutathione peroxidase activity], in 3T3 Cells (PMID 30389395)
- nickel chloride affects the reaction [chromous chloride results in decreased glutathione peroxidase activity], in 3T3 Cells (PMID 30389395)
- chromous chloride affects the reaction [molybdenum trioxide results in increased lipid catabolic process], in 3T3 Cells (PMID 30389395)
- chromous chloride affects the reaction [nickel chloride results in increased lipid catabolic process], in 3T3 Cells (PMID 30389395)
- chromous chloride promotes the reaction [ferric chloride results in increased lipid catabolic process], in 3T3 Cells (PMID 30389395)
- chromous chloride results in increased lipid catabolic process, in 3T3 Cells (PMID 30389395)
- ferric chloride promotes the reaction [chromous chloride results in increased lipid catabolic process], in 3T3 Cells (PMID 30389395)
- molybdenum trioxide affects the reaction [chromous chloride results in increased lipid catabolic process], in 3T3 Cells (PMID 30389395)
- nickel chloride affects the reaction [chromous chloride results in increased lipid catabolic process], in 3T3 Cells (PMID 30389395)
- chromous chloride affects the reaction [molybdenum trioxide results in increased reactive oxygen species biosynthetic process], in 3T3 Cells (PMID 30389395)
- chromous chloride affects the reaction [nickel chloride results in increased reactive oxygen species biosynthetic process], in 3T3 Cells (PMID 30389395)
- chromous chloride promotes the reaction [ferric chloride results in increased reactive oxygen species biosynthetic process], in 3T3 Cells (PMID 30389395)
- chromous chloride results in increased reactive oxygen species biosynthetic process, in 3T3 Cells (PMID 30389395)
- ferric chloride promotes the reaction [chromous chloride results in increased reactive oxygen species biosynthetic process], in 3T3 Cells (PMID 30389395)
- molybdenum trioxide affects the reaction [chromous chloride results in increased reactive oxygen species biosynthetic process], in 3T3 Cells (PMID 30389395)
- nickel chloride affects the reaction [chromous chloride results in increased reactive oxygen species biosynthetic process], in 3T3 Cells (PMID 30389395)
- chromous chloride affects the reaction [molybdenum trioxide results in decreased superoxide dismutase activity], in 3T3 Cells (PMID 30389395)
- chromous chloride affects the reaction [nickel chloride results in decreased superoxide dismutase activity], in 3T3 Cells (PMID 30389395)
- chromous chloride inhibits the reaction [ferric chloride results in decreased superoxide dismutase activity], in 3T3 Cells (PMID 30389395)
- chromous chloride results in decreased superoxide dismutase activity, in 3T3 Cells (PMID 30389395)
- ferric chloride inhibits the reaction [chromous chloride results in decreased superoxide dismutase activity], in 3T3 Cells (PMID 30389395)
- molybdenum trioxide affects the reaction [chromous chloride results in decreased superoxide dismutase activity], in 3T3 Cells (PMID 30389395)
- nickel chloride affects the reaction [chromous chloride results in decreased superoxide dismutase activity], in 3T3 Cells (PMID 30389395)
